Candidate Homo sapiens genes, from OCR of the figure and alias matching: IMPACT, FOXD3-AS1, TFF1, ELAVL1, MDM2, PARP1, CTCF
Candidate Mus musculus genes, from OCR of the figure and alias matching: Impact, 11T, Tff1, Elavl1, Mdm2, Parp1, Ctcf

Caption: The impact of FOXD3-AS1 on chemoresistance. In non-small cell lung cancer A549 or H1299 cells, FOXD3-AS1 promotes cisplatin-resistance via inhibiting miR-127-3p expression and upregulating MDM2 expression. FOXD3-AS1 also enhances 5-fluorouracil resistance via activating ELAVL1 and the PI3K/Akt pathway. In breast cancer T47D or MCF7 cells, FOXD3-AS1 intensifies tamoxifen (TMX) resistance via clearing microRNA-363 and strengthening TFF1 and the PI3K/Akt signaling pathway. In neuroblastoma IMR32 or BE (2)-C cells, FOXD3-AS1 enhances the sensitivity of all-trans-retinoic-acid (ATRA) via repressing PARP1 and CTCF.
Paper: Emerging Roles and Mechanisms of lncRNA FOXD3-AS1 in Human Diseases. Qinfan Yao, et al. Front Oncol. 2022;12:848296. PMC8914342, F3
Pathway figure: Emerging Roles and Mechanisms of lncRNA FOXD3-AS1 in Human Diseases
